rutin biosynthesis

Source: MetaCyc pathway diagram

Processes:
1. (+)-taxifolin + O2 + 2-oxoglutarate => succinate + H2O + quercetin + CO2
   catalysed by: flavonol synthase; anthocyanidin synthase/flavonol synthase; flavonol synthase/flavanone 3-dioxygenase; FLS
2. quercetin + UDP-α-D-glucose => UDP + quercetin-3-glucoside + H+
   catalysed by: hydroxybenzoate UDP-glucosyltransferase / quercetin UDP-glucosyltransferase; flavonol 3-O-glucosyltransferase; quercetin-O-glucosyltransferase; flavonoid 3-O-glucosyltransferase; AT4g01070; flavonol 3-O-glucosyltransferase (inhibited by UDP); flavonol 3-O-glucosyltransferase (inhibited by Cu2+, Fe2+, diacetyl, tetranitromethane, 5,5'-dithio-bis-2-nitrobenzoate, N-bromosuccinimide, 1-fluoro-2,4-dinitrobenzene, diethylpyrocarbonate, Zn2+, 2,4-dinitrobenzenesulfonyl chloride, UDP); quercetin-3-O-glucosyltransferase
3. UDP-β-L-rhamnose + quercetin-3-glucoside => UDP + rutin
   catalysed by: flavonol-3-O-glucoside L-rhamnosyltransferase

Identifier: PWY-5390
